An enzyme class
Reactions measured:
- GDP-L-fucose + beta-D-galactosyl-R <-> GDP + alpha-L-Fucosyl-1,2-beta-D-galactosyl-R
- GDP-L-fucose + D-Galactosyl-3-N-acetyl-beta-D-galactosamine <-> GDP + 1,3-beta-D-Galactosyl-(alpha-1,2-L-fucosyl)-N-acetyl-D-galactosamine
- GDP-L-fucose + D-Galactosyl-1,3-N-acetyl-beta-D-glucosamine <-> GDP + 1,3-beta-D-Galactosyl-(alpha-1,2-L-fucosyl)-N-acetyl-D-glucosamine
- GDP-L-fucose + N-Acetyllactosamine <-> GDP + 1,4-beta-D-Galactosyl-(alpha-1,2-L-fucosyl)-N-acetyl-D-glucosamine
- GDP-L-fucose + beta-D-Galactosyl-1,6-N-acetyl-beta-D-galactosamine <-> GDP + 1,6-beta-D-Galactosyl-(alpha-1,2-L-fucosyl)-N-acetyl-D-galactosamine
- GDP-L-fucose + Glycoprotein <-> GDP + Glycoprotein L-fucose
- GDP-L-fucose + beta-D-Galactosyl-1,6-N-acetyl-beta-D-glucosamine <-> GDP + 1,6-beta-D-Galactosyl-(alpha-1,2-L-fucosyl)-N-acetyl-D-glucosamine
- GDP-L-fucose + beta-D-Galactosyl-1,4-beta-D-glucopyranose <-> GDP + 1,4-beta-D-Galactosyl-(alpha-1,2-L-fucosyl)-D-glucopyranose
- GDP-L-fucose + beta-D-Galactosyl-1,3-beta-D-arabinose <-> GDP + 1,3-beta-D-Galactosyl-(alpha-1,2-L-fucosyl)-D-arabinose
- GDP-L-fucose + beta-D-Galactosyl-1,4-beta-D-mannose <-> GDP + 1,4-beta-D-Galactosyl-(alpha-1,2-L-fucosyl)-D-mannose
- GDP-L-fucose + Gal-beta1->3GlcNAc-beta1->3Gal-beta1->4Glc <-> GDP + Gal-beta1->3(Fuc-alpha1->2)GlcNAc-beta1->3Gal-beta1->4Glc
- GDP-L-fucose + Gal-beta1->4GlcNAc-beta1->3Gal-beta1->4Glc <-> GDP + Gal-beta1->4(Fuc-alpha1->2)GlcNAc-beta1->3Gal-beta1->4Glc
- GDP-L-fucose + Methyl beta-D-galactoside <-> GDP + Methyl-2-alpha-L-fucopyranosyl-beta-D-galactoside
- GDP-L-fucose + Methyl alpha-D-galactopyranoside <-> GDP + Methyl-2-alpha-L-fucopyranosyl-alpha-D-galactoside

EC 2.4.1.69, galactoside 2-alpha-L-fucosyltransferase (SABIO-RK enzyme)
Other names: GDP-beta-L-fucose:beta-D-galactosyl-(1->3)-N-acetyl-beta-D-glucosaminyl-(1->3)-beta-D-galactosyl-(1->4)-beta-D-glucosyl-(1<->1)-ceramide 2-alpha-L-fucosyltransferase; blood group H alpha-2-fucosyltransferase; guanosine diphosphofucose-galactoside 2-L-fucosyltransferase; alpha-(1->2)-L-fucosyltransferase; alpha-2-fucosyltransferase; alpha-2-L-fucosyltransferase; blood-group substance H-dependent fucosyltransferase; guanosine diphosphofucose-glycoprotein 2-alpha-fucosyltransferase; guanosine diphosphofucose-lactose fucosyltransferase; GDP fucose-lactose fucosyltransferase; guanosine diphospho-L-fucose-lactose fucosyltransferase; guanosine diphosphofucose-beta-D-galactosyl-alpha-2-L-fucosyltransferase; guanosine diphosphofucose-galactosylacetylglucosaminylgalactosylglucosylceramide alpha-L-fucosyltransferase; guanosine diphosphofucose-glycoprotein 2-alpha-L-fucosyltransferase; H-gene-encoded beta-galactoside alpha1->2fucosyltransferase; secretor-type beta-galactoside alpha1->2fucosyltransferase; beta-galactoside alpha1->2fucosyltransferase; GDP-L-fucose:lactose fucosyltransferase; GDP-beta-L-fucose:beta-D-galactosyl-R 2-alpha-L-fucosyltransferase
Class: Transferases > Glycosyltransferases > Hexosyltransferases